Reaction: 4-chloro-L-phenylalanine + H(+) = 4-chlorocinnamic acid + NH4(+)
Mass and charge balanced.
Compounds:
- 4-chloro-L-phenylalanine (MNXM166334; chebi:47069), C9H10ClNO2, charge 0, SMILES N[C@@H](CC1=CC=C(Cl)C=C1)C(=O)O
- H(+) (MNXM1; mnx:PROTON), H, charge 1, SMILES [H+]
- 4-chlorocinnamic acid (MNXM37391; chebi:61116), C9H7ClO2, charge 0, SMILES O=C(O)/C=C/C1=CC=C(Cl)C=C1
- NH4(+) (MNXM729302; chebi:28938), H4N, charge 1, SMILES [H][N+]([H])([H])[H]

The same reaction in each source database:
- SABIO-RK: 4-Chloro-L-phenylalanine = NH3 + 4-Chloro-trans-cinnamate

Names: phenylalanine ammonia-lyase
EC numbers: 4.3.1.24 (phenylalanine ammonia-lyase)
Source identifiers: SABIO-RK 11594
MetaNetX MNXR130627
